MARCHF4
Organism: Homo sapiens
Identifier: Q9P2E8
Protein name: E3 ubiquitin-protein ligase MARCHF4

Regulation collected from pathway and interaction resources:
- BIRC6+RPS27A complex activates MARCHF4 [SIGNOR; PMID 34199813]
- BIRC6+UBA52 complex activates MARCHF4 [SIGNOR; PMID 34199813]
- BIRC6+UBB complex activates MARCHF4 [SIGNOR; PMID 34199813]
- BIRC6+UBC complex activates MARCHF4 [SIGNOR; PMID 34199813]
- RPS27A+UBE2A complex activates MARCHF4 [SIGNOR; PMID 34199813]
- RPS27A+UBE2B complex activates MARCHF4 [SIGNOR; PMID 34199813]
- RPS27A+UBE2C complex activates MARCHF4 [SIGNOR; PMID 34199813]
- RPS27A+UBE2D1 complex activates MARCHF4 [SIGNOR; PMID 34199813]
- RPS27A+UBE2D2 complex activates MARCHF4 [SIGNOR; PMID 34199813]
- RPS27A+UBE2D3 complex activates MARCHF4 [SIGNOR; PMID 34199813]
- RPS27A+UBE2D4 complex activates MARCHF4 [SIGNOR; PMID 34199813]
- RPS27A+UBE2E1 complex activates MARCHF4 [SIGNOR; PMID 34199813]
- RPS27A+UBE2E2 complex activates MARCHF4 [SIGNOR; PMID 34199813]
- RPS27A+UBE2E3 complex activates MARCHF4 [SIGNOR; PMID 34199813]
- RPS27A+UBE2G1 complex activates MARCHF4 [SIGNOR; PMID 34199813]
- RPS27A+UBE2G2 complex activates MARCHF4 [SIGNOR; PMID 34199813]
- RPS27A+UBE2H complex activates MARCHF4 [SIGNOR; PMID 34199813]
- RPS27A+UBE2I complex activates MARCHF4 [SIGNOR; PMID 34199813]
- RPS27A+UBE2J1 complex activates MARCHF4 [SIGNOR; PMID 34199813]
- RPS27A+UBE2J2 complex activates MARCHF4 [SIGNOR; PMID 34199813]
- RPS27A+UBE2K complex activates MARCHF4 [SIGNOR; PMID 34199813]
- RPS27A+UBE2L3 complex activates MARCHF4 [SIGNOR; PMID 34199813]
- RPS27A+UBE2L5 complex activates MARCHF4 [SIGNOR; PMID 34199813]
- RPS27A+UBE2L6 complex activates MARCHF4 [SIGNOR; PMID 34199813]
- RPS27A+UBE2M complex activates MARCHF4 [SIGNOR; PMID 34199813]
- RPS27A+UBE2N complex activates MARCHF4 [SIGNOR; PMID 34199813]
- RPS27A+UBE2NL complex activates MARCHF4 [SIGNOR; PMID 34199813]
- RPS27A+UBE2Q1 complex activates MARCHF4 [SIGNOR; PMID 34199813]
- RPS27A+UBE2Q2 complex activates MARCHF4 [SIGNOR; PMID 34199813]
- RPS27A+UBE2R2 complex activates MARCHF4 [SIGNOR; PMID 34199813]
- RPS27A+UBE2S complex activates MARCHF4 [SIGNOR; PMID 34199813]
- RPS27A+UBE2T complex activates MARCHF4 [SIGNOR; PMID 34199813]
- RPS27A+UBE2U complex activates MARCHF4 [SIGNOR; PMID 34199813]
- RPS27A+UBE2V1 complex activates MARCHF4 [SIGNOR; PMID 34199813]
- RPS27A+UBE2V2 complex activates MARCHF4 [SIGNOR; PMID 34199813]
- RPS27A+UBE2W complex activates MARCHF4 [SIGNOR; PMID 34199813]
- RPS27A+UBE2Z complex activates MARCHF4 [SIGNOR; PMID 34199813]
- UBA52+UBE2A complex activates MARCHF4 [SIGNOR; PMID 34199813]
- UBA52+UBE2B complex activates MARCHF4 [SIGNOR; PMID 34199813]
- UBA52+UBE2C complex activates MARCHF4 [SIGNOR; PMID 34199813]
- UBA52+UBE2D1 complex activates MARCHF4 [SIGNOR; PMID 34199813]
- UBA52+UBE2D2 complex activates MARCHF4 [SIGNOR; PMID 34199813]
- UBA52+UBE2D3 complex activates MARCHF4 [SIGNOR; PMID 34199813]
- UBA52+UBE2D4 complex activates MARCHF4 [SIGNOR; PMID 34199813]
- UBA52+UBE2E1 complex activates MARCHF4 [SIGNOR; PMID 34199813]
- UBA52+UBE2E2 complex activates MARCHF4 [SIGNOR; PMID 34199813]
- UBA52+UBE2E3 complex activates MARCHF4 [SIGNOR; PMID 34199813]
- UBA52+UBE2G1 complex activates MARCHF4 [SIGNOR; PMID 34199813]
- UBA52+UBE2G2 complex activates MARCHF4 [SIGNOR; PMID 34199813]
- UBA52+UBE2H complex activates MARCHF4 [SIGNOR; PMID 34199813]
- UBA52+UBE2I complex activates MARCHF4 [SIGNOR; PMID 34199813]
- UBA52+UBE2J1 complex activates MARCHF4 [SIGNOR; PMID 34199813]
- UBA52+UBE2J2 complex activates MARCHF4 [SIGNOR; PMID 34199813]
- UBA52+UBE2K complex activates MARCHF4 [SIGNOR; PMID 34199813]
- UBA52+UBE2L3 complex activates MARCHF4 [SIGNOR; PMID 34199813]
- UBA52+UBE2L5 complex activates MARCHF4 [SIGNOR; PMID 34199813]
- UBA52+UBE2L6 complex activates MARCHF4 [SIGNOR; PMID 34199813]
- UBA52+UBE2M complex activates MARCHF4 [SIGNOR; PMID 34199813]
- UBA52+UBE2N complex activates MARCHF4 [SIGNOR; PMID 34199813]
- UBA52+UBE2NL complex activates MARCHF4 [SIGNOR; PMID 34199813]
- UBA52+UBE2Q1 complex activates MARCHF4 [SIGNOR; PMID 34199813]
- UBA52+UBE2Q2 complex activates MARCHF4 [SIGNOR; PMID 34199813]
- UBA52+UBE2R2 complex activates MARCHF4 [SIGNOR; PMID 34199813]
- UBA52+UBE2S complex activates MARCHF4 [SIGNOR; PMID 34199813]
- UBA52+UBE2T complex activates MARCHF4 [SIGNOR; PMID 34199813]
- UBA52+UBE2U complex activates MARCHF4 [SIGNOR; PMID 34199813]
- UBA52+UBE2V1 complex activates MARCHF4 [SIGNOR; PMID 34199813]
- UBA52+UBE2V2 complex activates MARCHF4 [SIGNOR; PMID 34199813]
- UBA52+UBE2W complex activates MARCHF4 [SIGNOR; PMID 34199813]
- UBA52+UBE2Z complex activates MARCHF4 [SIGNOR; PMID 34199813]
- UBB+UBE2A complex activates MARCHF4 [SIGNOR; PMID 34199813]
- UBB+UBE2B complex activates MARCHF4 [SIGNOR; PMID 34199813]
- UBB+UBE2C complex activates MARCHF4 [SIGNOR; PMID 34199813]
- UBB+UBE2D1 complex activates MARCHF4 [SIGNOR; PMID 34199813]
- UBB+UBE2D2 complex activates MARCHF4 [SIGNOR; PMID 34199813]
- UBB+UBE2D3 complex activates MARCHF4 [SIGNOR; PMID 34199813]
- UBB+UBE2D4 complex activates MARCHF4 [SIGNOR; PMID 34199813]
- UBB+UBE2E1 complex activates MARCHF4 [SIGNOR; PMID 34199813]
- UBB+UBE2E2 complex activates MARCHF4 [SIGNOR; PMID 34199813]
- UBB+UBE2E3 complex activates MARCHF4 [SIGNOR; PMID 34199813]
- UBB+UBE2G1 complex activates MARCHF4 [SIGNOR; PMID 34199813]
- UBB+UBE2G2 complex activates MARCHF4 [SIGNOR; PMID 34199813]
- UBB+UBE2H complex activates MARCHF4 [SIGNOR; PMID 34199813]
- UBB+UBE2I complex activates MARCHF4 [SIGNOR; PMID 34199813]
- UBB+UBE2J1 complex activates MARCHF4 [SIGNOR; PMID 34199813]
- UBB+UBE2J2 complex activates MARCHF4 [SIGNOR; PMID 34199813]
- UBB+UBE2K complex activates MARCHF4 [SIGNOR; PMID 34199813]
- UBB+UBE2L3 complex activates MARCHF4 [SIGNOR; PMID 34199813]
- UBB+UBE2L5 complex activates MARCHF4 [SIGNOR; PMID 34199813]
- UBB+UBE2L6 complex activates MARCHF4 [SIGNOR; PMID 34199813]
- UBB+UBE2M complex activates MARCHF4 [SIGNOR; PMID 34199813]
- UBB+UBE2N complex activates MARCHF4 [SIGNOR; PMID 34199813]
- UBB+UBE2NL complex activates MARCHF4 [SIGNOR; PMID 34199813]
- UBB+UBE2Q1 complex activates MARCHF4 [SIGNOR; PMID 34199813]
- UBB+UBE2Q2 complex activates MARCHF4 [SIGNOR; PMID 34199813]
- UBB+UBE2R2 complex activates MARCHF4 [SIGNOR; PMID 34199813]
- UBB+UBE2S complex activates MARCHF4 [SIGNOR; PMID 34199813]
- UBB+UBE2T complex activates MARCHF4 [SIGNOR; PMID 34199813]
- UBB+UBE2U complex activates MARCHF4 [SIGNOR; PMID 34199813]
- UBB+UBE2V1 complex activates MARCHF4 [SIGNOR; PMID 34199813]
- UBB+UBE2V2 complex activates MARCHF4 [SIGNOR; PMID 34199813]
- UBB+UBE2W complex activates MARCHF4 [SIGNOR; PMID 34199813]
- UBB+UBE2Z complex activates MARCHF4 [SIGNOR; PMID 34199813]
- UBC+UBE2A complex activates MARCHF4 [SIGNOR; PMID 34199813]
- UBC+UBE2B complex activates MARCHF4 [SIGNOR; PMID 34199813]
- UBC+UBE2C complex activates MARCHF4 [SIGNOR; PMID 34199813]
- UBC+UBE2D1 complex activates MARCHF4 [SIGNOR; PMID 34199813]
- UBC+UBE2D2 complex activates MARCHF4 [SIGNOR; PMID 34199813]
- UBC+UBE2D3 complex activates MARCHF4 [SIGNOR; PMID 34199813]
- UBC+UBE2D4 complex activates MARCHF4 [SIGNOR; PMID 34199813]
- UBC+UBE2E1 complex activates MARCHF4 [SIGNOR; PMID 34199813]
- UBC+UBE2E2 complex activates MARCHF4 [SIGNOR; PMID 34199813]
- UBC+UBE2E3 complex activates MARCHF4 [SIGNOR; PMID 34199813]
- UBC+UBE2G1 complex activates MARCHF4 [SIGNOR; PMID 34199813]
- UBC+UBE2G2 complex activates MARCHF4 [SIGNOR; PMID 34199813]
- UBC+UBE2H complex activates MARCHF4 [SIGNOR; PMID 34199813]
- UBC+UBE2I complex activates MARCHF4 [SIGNOR; PMID 34199813]
- UBC+UBE2J1 complex activates MARCHF4 [SIGNOR; PMID 34199813]
- UBC+UBE2J2 complex activates MARCHF4 [SIGNOR; PMID 34199813]
- UBC+UBE2K complex activates MARCHF4 [SIGNOR; PMID 34199813]
- UBC+UBE2L3 complex activates MARCHF4 [SIGNOR; PMID 34199813]
- UBC+UBE2L5 complex activates MARCHF4 [SIGNOR; PMID 34199813]
- UBC+UBE2L6 complex activates MARCHF4 [SIGNOR; PMID 34199813]
- UBC+UBE2M complex activates MARCHF4 [SIGNOR; PMID 34199813]
- UBC+UBE2N complex activates MARCHF4 [SIGNOR; PMID 34199813]
- UBC+UBE2NL complex activates MARCHF4 [SIGNOR; PMID 34199813]
- UBC+UBE2Q1 complex activates MARCHF4 [SIGNOR; PMID 34199813]
- UBC+UBE2Q2 complex activates MARCHF4 [SIGNOR; PMID 34199813]
- UBC+UBE2R2 complex activates MARCHF4 [SIGNOR; PMID 34199813]
- UBC+UBE2S complex activates MARCHF4 [SIGNOR; PMID 34199813]
- UBC+UBE2T complex activates MARCHF4 [SIGNOR; PMID 34199813]
- UBC+UBE2U complex activates MARCHF4 [SIGNOR; PMID 34199813]
- UBC+UBE2V1 complex activates MARCHF4 [SIGNOR; PMID 34199813]
- UBC+UBE2V2 complex activates MARCHF4 [SIGNOR; PMID 34199813]
- UBC+UBE2W complex activates MARCHF4 [SIGNOR; PMID 34199813]
- UBC+UBE2Z complex activates MARCHF4 [SIGNOR; PMID 34199813]
- AR (Androgen receptor) regulates transcription of MARCHF4 [HTRIdb; PMID 20610535]
- hsa-miR-373-3p targets the mRNA of MARCHF4 [miRecords; PMID 15685193]

Intercellular roles and location: intracellular, transmembrane